# Alprenolol Action Pathway (SMP0000297, PW000365)

Organism: Homo sapiens
Category: Metabolite Pathway / Drug Action

## Summary
Alprenolol (also known as alfeprol, alpheprol or alprenololum) a beta blocker (non-selective) that block beta-1 adrenergic receptor in heart. Blocking beta-1 adrenergic receptor could prevent the binding of epinephrine and norepinephrine, which could efficiently reduce blood pressure and heart rate. In the juxtaglomerular apparatus, alprenolol can also bind to beta-2 receptors to prevent the production and release of renin (also known as angiotensinogenase). Without renin, angiotensin II and aldosterone could not be produced, which ultimately prevent water retention and vasoconstriction.

## Proteins
Sodium/potassium-transporting ATPase subunit alpha-3 (ATP1A3, P13637); Ryanodine receptor 2 (RYR2, Q92736); ATP-binding cassette sub-family C member 8 (ABCC8, Q09428); Sodium channel protein type 5 subunit alpha (SCN5A, Q14524); ATPase, (Na+)/K+ transporting, beta 4 polypeptide (B7ZKV8); Sodium/potassium-transporting ATPase subunit gamma (FXYD2, P54710); Beta-1-syntrophin (SNTB1, Q13884); Troponin; ATP-binding cassette sub-family C member 9 (ABCC9, O60706); Sodium/potassium-transporting ATPase subunit beta-3 (ATP1B3, P54709); Potassium voltage-gated channel subfamily A member 5 (KCNA5, P22460); Disks large homolog 1 (DLG1, Q12959); Sarcoplasmic/endoplasmic reticulum calcium ATPase 2 (ATP2A2, P16615); Sodium/calcium exchanger 1 (SLC8A1, P32418); Inward rectifier potassium channel 2 (KCNJ2, P63252); Muscarinic acetylcholine receptor M2 (CHRM2, P08172); cAMP-dependent protein kinase catalytic subunit alpha (PRKACA, P17612); Sodium/potassium-transporting ATPase subunit beta-1 (ATP1B1, P05026); Sodium/potassium-transporting ATPase subunit beta-2 (ATP1B2, P14415); Voltage-dependent L-type calcium channel subunit alpha-1C (CACNA1C, Q13936); Potassium voltage-gated channel subfamily H member 2 (KCNH2, Q12809); Beta-2-syntrophin (SNTB2, Q13425); Alpha-1-syntrophin (SNTA1, Q13424); Potassium voltage-gated channel subfamily KQT member 1 (KCNQ1, P51787); Sodium/potassium-transporting ATPase subunit alpha-4 (ATP1A4, Q13733); Cardiac phospholamban (PLN, P26678); Potassium/sodium hyperpolarization-activated cyclic nucleotide-gated channel 4 (HCN4, Q9Y3Q4); Sodium/potassium-transporting ATPase subunit alpha-1 (ATP1A1, P05023); Voltage-dependent calcium channel subunit alpha-2/delta-2 (CACNA2D2, Q9NY47); Voltage-dependent T-type calcium channel subunit alpha-1G (CACNA1G, O43497); ATP-sensitive inward rectifier potassium channel 11 (KCNJ11, Q14654); Voltage-dependent T-type calcium channel subunit alpha-1H (CACNA1H, O95180); Voltage-dependent L-type calcium channel subunit beta-1 (CACNB1, Q02641); Beta-1 adrenergic receptor (ADRB1, P08588); cAMP-dependent protein kinase type I-alpha regulatory subunit (PRKAR1A, P10644); Potassium voltage-gated channel subfamily E member 1 (KCNE1, P15382); Kv channel-interacting protein 2 (KCNIP2, Q9NS61); Potassium voltage-gated channel subfamily E member 2 (KCNE2, Q9Y6J6); G protein-activated inward rectifier potassium channel 1 (KCNJ3, P48549); G protein-activated inward rectifier potassium channel 4 (KCNJ5, P48544); Inward rectifier potassium channel 4 (KCNJ4, P48050); Potassium voltage-gated channel subfamily D member 3 (KCND3, Q9UK17); Potassium channel subfamily K member 1 (KCNK1, O00180); Sodium/potassium-transporting ATPase subunit alpha-2 (ATP1A2, P50993); ATP-sensitive inward rectifier potassium channel 8 (KCNJ8, Q15842); Putative Dol-P-Glc:Glc(2)Man(9)GlcNAc(2)-PP-Dol alpha-1,2-glucosyltransferase (ALG10B, Q5I7T1); Tropomyosin beta chain (TPM2, P07951); Tropomyosin alpha-1 chain (TPM1, P09493)

## Metabolites
Adenosine diphosphate; Adenosine triphosphate; Alprenolol; Calcium; Phosphate; Potassium; Sodium; Water

## Reactions
1. Transport: 3 Sodium [Extracellular Space] + Calcium [Cytosol] => Calcium [Extracellular Space] + 3 Sodium [Cytosol]; transporter: Sodium/calcium exchanger 1 (SLC8A1)
2. Transport: Potassium [Cytosol] => Potassium [Extracellular Space]; transporter: Potassium channel subfamily K member 1 (KCNK1), ATP-sensitive inward rectifier potassium channel (IKATP) (KCNJ8, ABCC8, KCNJ11, ABCC9), Voltage-gated rapid delayed rectifying potassium channel (IKr) (KCNE2, KCNH2, ALG10B), Inward rectifier potassium channel (IK1) (KCNJ2, KCNJ4), Voltage-gated slow delayed rectifying potassium channel (IK5) (KCNQ1, KCNE1), Voltage-gated ultra rapid delayed rectifying potassium channel (DLG1, KCNA5), Voltage-gated rapidly activating transient outward delayed rectifying potassium channel (IKto) (KCNIP2, KCND3), Acetylcholine-activated potassium channel (IKACh) (KCNJ5, KCNJ3)
3. Transport: Sodium [Extracellular Space] + Potassium [Cytosol] => Sodium [Cytosol] + Potassium [Extracellular Space]; transporter: Potassium/sodium hyperpolarization-activated cyclic nucleotide-gated channel 4 (HCN4)
4. Transport: 3 Sodium [Cytosol] + 2 Potassium [Extracellular Space] => 3 Sodium [Extracellular Space] + 2 Potassium [Cytosol]; transporter: Sodium/potassium ATPase (ATP1B2, ATP1A1, ATP1B1, FXYD2, ATP1A4, ATP1A2, ATP1B3, ATP1A3)
5. Transport: Sodium [Extracellular Space] => Sodium [Cytosol]; transporter: Voltage-gated sodium channel (INa) (SCN5A, SNTB1, SNTB2, SNTA1)
6. Transport: Calcium [Extracellular Space] => Calcium [Cytosol]; transporter: Voltage-gated T-type calcium channel (ICaT) (CACNA1G, CACNA1H), Voltage-depenent L-type calcium channel (CACNA2D2, CACNB1, CACNA1C)
7. Transport: Calcium [Cytosol] => Calcium [sarcoplasmic reticulum]; transporter: Ryanodine receptor 2 (RYR2)
8. Adenosine triphosphate [Cardiomyocyte, Cytosol] + Water [Cardiomyocyte, Cytosol] + Calcium [Cardiomyocyte, Cytosol] => Adenosine diphosphate [Cardiomyocyte, Cytosol] + Phosphate [Cardiomyocyte, Cytosol] + Calcium [Cardiomyocyte, sarcoplasmic reticulum]; enzyme: Sarcoplasmic/endoplasmic reticulum calcium ATPase 2 (ATP2A2) in sarcoplasmic reticulum; EC 3.6.3.8
9. Troponin + Calcium => Calcium_Troponin; in Cytoplasm

## Regulation
Inhibition (-): Alprenolol Inhibition of Beta-1 adrenergic receptor; Alprenolol; Beta-1 adrenergic receptor (ADRB1)
Activation (+): cAMP-dependent protein kinase catalytic subunit alpha (PRKACA) [Cytosol]; cAMP-dependent protein kinase type I-alpha regulatory subunit (PRKAR1A) [Cytosol]; G-protein signalling cascade; Beta-1 adrenergic receptor (ADRB1) [Cell Membrane]
Activation (+): cAMP-dependent protein kinase catalytic subunit alpha (PRKACA) [Cytosol]; cAMP-dependent protein kinase catalytic subunit alpha activates Voltage-depenent L-type calcium channel; Voltage-depenent L-type calcium channel (CACNA2D2, CACNA1C, CACNB1) [Cell Membrane]
Activation (+): cAMP-dependent protein kinase catalytic subunit alpha (PRKACA) [Cytosol]; cAMP-dependent protein kinase catalytic subunit alpha activates Ryanodine receptor 2; Ryanodine receptor 2 (RYR2) [sarcoplasmic reticulum]
Activation (+): Calcium [Cytosol]; Calcium activates Ryanodine receptor 2; Ryanodine receptor 2 (RYR2) [sarcoplasmic reticulum]
Activation (+): G-protein signalling cascade; Muscarinic acetylcholine receptor M2 (CHRM2) [Cell Membrane]; Acetylcholine-activated potassium channel (IKACh) (KCNJ5, KCNJ3)
Inhibition (-): Cardiac phospholamban inhibits Sarcoplasmic/endoplasmic reticulum calcium ATPase 2; Sarcoplasmic/endoplasmic reticulum calcium ATPase 2 (ATP2A2); Cardiac phospholamban (PLN) [sarcoplasmic reticulum]
[Calcium:Troponin] activates (+) Tropomyosin (TPM1, TPM2)

## Linked pathways
Alprenolol Inhibition of Beta-1 adrenergic receptor; Muscle Contraction via Tropomyosin; G-protein signalling cascade; Cardiac phospholamban inhibits Sarcoplasmic/endoplasmic reticulum calcium ATPase 2; cAMP-dependent protein kinase catalytic subunit alpha activates Voltage-depenent L-type calcium channel; cAMP-dependent protein kinase catalytic subunit alpha activates Ryanodine receptor 2; Calcium activates Ryanodine receptor 2

## References
PMID 2825170, PMID 10477438, PMID 15164054, PMID 2430951, PMID 7536695, PMID 14702039, PMID 12953268, PMID 12539047, PMID 15174025